Cefapirin Drug Metabolism Action Pathway (PW145227)

Organism: Homo sapiens
Category: Drug Action

Compounds and other labels in the diagram
Cefapirin